Organism: Homo sapiens
Source: CORUM
Cell line: U2OS cells, nuclear extracts
Purification: anti tag coimmunoprecipitation; two hybrid; cosedimentation through density gradient; pull down
Reference: PMID 18404153

Subunits (2):
- COPRS (coordinator of PRMT5 and differentiation stimulator): Coordinator of PRMT5 and differentiation stimulator
- PRMT5 (protein arginine methyltransferase 5): Protein arginine N-methyltransferase 5

Complex: COPRS-PRMT5 complex
COPR5 favours H4R3 PRMT5-dependent methylation. COPR5 seems to modulate the substrate specificity and/or activity of nuclear PRMT5-containingcomplexes towards histones. COPR5 depletion and overexpression affect CCNE1 promoter expression.
Synonyms: COPR5-PRMT5 complex
Functions: nucleus; regulation of DNA-templated transcription; histone H4R3 methyltransferase activity
